Pathway: L-arabinose degradation via L-ribulose
Organism: Flavobacterium johnsoniae (strain ATCC 17061 / DSM 2064 / JCM 8514 / BCRC 14874 / CCUG 350202 / NBRC 14942 / NCIMB 11054 / UW101) (Cytophaga johnsonae)

Class: Carbohydrate degradation

Sub-pathway: D-xylulose 5-phosphate from L-arabinose (bacterial route)
Step 1 of 3: L-arabinose isomerase, gene araA (Fjoh_1121), UniProt A5FKW3, EC 5.3.1.4
  beta-L-arabinopyranose = L-ribulose [RHEA:14821]
  Cofactors: Mn(2+)
  Function: Catalyzes the conversion of L-arabinose to L-ribulose.
  Evidence for the pathway: by sequence model
